RHEA:64172: L-altrarate = galactarate

Left side:
- L-altrarate [L-altrarate(2−)]: CHEBI:37547; formula C6H8O8, charge -2; SMILES O=C([O-])[C@H](O)[C@H](O)[C@H](O)[C@@H](O)C(=O)[O-]
Right side:
- galactarate [galactarate(2−)]: CHEBI:16537; formula C6H8O8, charge -2; SMILES O=C([O-])[C@@H](O)[C@H](O)[C@H](O)[C@@H](O)C(=O)[O-]
Reaction SMILES (left to right): O=C([O-])[C@H](O)[C@H](O)[C@H](O)[C@@H](O)C(=O)[O-]>>O=C([O-])[C@@H](O)[C@H](O)[C@H](O)[C@@H](O)C(=O)[O-]
Status: approved, chemically balanced.

Enzymes curated in Swiss-Prot (1 proteins, 1 organisms):
- Salmonella typhimurium (strain LT2 / SGSC1412 / ATCC 700720): STM3697, L-talarate/galactarate dehydratase (Q8ZL58; experimental; PMID:17649980)

Literature: PMID:17649980
